D-galactarolactone isomerase
Rhea reaction RHEA:45580

Enzyme classification: EC 5.4.1.4, D-galactarolactone isomerase
Equation: D-galactaro-1,5-lactone = D-galactaro-1,4-lactone
Left side:
- D-galactaro-1,5-lactone [D-galactaro-1,5-lactone(1−)]: CHEBI:83383; formula C6H7O7, charge -1; SMILES O=C([O-])[C@H]1OC(=O)[C@H](O)[C@@H](O)[C@H]1O
Right side:
- D-galactaro-1,4-lactone [D-galactaro-1,4-lactone(1−)]: CHEBI:85317; formula C6H7O7, charge -1; SMILES O=C([O-])[C@@H](O)[C@@H]1OC(=O)[C@H](O)[C@H]1O
Reaction SMILES (left to right): O=C([O-])[C@H]1OC(=O)[C@H](O)[C@@H](O)[C@H]1O>>[H][C@@]1([C@H](O)C(=O)[O-])OC(=O)[C@H](O)[C@H]1O
Status: approved, chemically balanced.
Cross-references: MetaCyc RXN-15901; KEGG R10846

Enzymes curated in Swiss-Prot (1 proteins, 1 organisms):
- Agrobacterium fabrum (strain C58 / ATCC 33970) (Agrobacterium tumefaciens (strain C58)): Atu3138, D-galactarolactone isomerase (A9CEQ7; experimental; PMID:24450804)

Literature: PMID:24450804
